DPYSL2 (dihydropyrimidinase-like 2)
Signalling relations curated in SPIKE. Organism: Homo sapiens.

- Upstream: GSK3B inhibits (-) DPYSL2 by phosphorylation [Balaraman 2006, PMID 16568235]
- Interacts with: DISC1 (Y2H) [PMID 17043677, 17145710]; GRK1 [PMID 16260611]